Pathway figure: Alpha- and Beta-adrenergic signaling in phenotypic targeting: significance in benign and malignant urologic disease
Paper: Role of α- and β-adrenergic signaling in phenotypic targeting: significance in benign and malignant urologic disease. M. Archer, et al. Cell Commun Signal. 2021;19:78. PMC8290582, F3
Candidate Homo sapiens genes, from OCR of the figure and alias matching: BAD, GAN, RAF1, JUN, FOS, IGFBP3, CDH1, GRB2, ZEB1, SMAD2, SMAD4, TGFBR3

Caption: Molecular regulation of the phenotypic landscape by targeting α- and β-adrenoceptor signaling pathways. Top panel, Mechanistic signaling of α- adrenoceptor signaling and β-adrenoceptor eliciting effects on phenotypic EMT, apoptosis and cell proliferation. The α1-adrenoceptor signaling, activates the survival pathways NFκB and MAPK inducing transcriptional activation of growth genes (fos, myc). In response to α1-adrenoceptor pharmacologic targeting, in addition to blocking the α-adrenoceptor pathway, there is also inhibition of the TGF-β/ TGF-β receptor RI/RII/Smad signaling that induces apoptosis as well as phenotypic EMT. In response to β-adrenoceptor signaling there is activation of protein kinase A mechanism (though cAMP), promoting cell proliferation and survival via CREB activation and Bcl-2 overexpression, respectively. Lower panel, Impact of pharmacologic targeting of α1-adrenoeptor antagonists of the phenotypic interconversions (mesenchymal-EMT to epithelial-MET) within the tumor microenvironment landscape via regulation E-cadherin, IGFBP-3 and vimentin. Upon detachment from the ECM, cells unable to enter the phenotypic interconversion cycle mediated by TGF-β undergo anoikis. This provides the molecular targeting platform for α-adrenoceptor antagonists in tumor cells in the various GU organs, including the prostate and kidney
